Text mining of the figure suggests these Homo sapiens genes: CRP, SMAD4, SMAD2, SMAD3, CDK2, CDK4

Caption: Smad3 triggers the cell death pathways in acute kidney injury. Smad3 can bind and activate the p21/p27 to cause tubular epithelial cell death via the G1 cell-cycle arrest mechanism in response to TGF-β1 and CRP under various kidney disease conditions. Red arrows/symbols represent pathogenic or positive regulation pathway, while blue lines/symbols indicate protective or negative regulation pathways.
Paper: Smad3 Signatures in Renal Inflammation and Fibrosis. Wenjing Wu, et al. Int J Biol Sci. 2022;18(7):2795-2806. PMC9066101, F3
Pathway figure: Smad3 Signatures in Renal Inflammation and Fibrosis
